Oxalate degradation in Afipia carboxidovorans (strain ATCC 49405 / DSM 1227 / KCTC 32145 / OM5) (Oligotropha carboxidovorans)

Class: Metabolic intermediate degradation

Sub-pathway: CO(2) and formate from oxalate
Step 1 of 2: Formyl-CoA:oxalate CoA-transferase, gene frc (OCAR_6550), UniProt B6JE29, EC 2.8.3.16
  formyl-CoA + oxalate = oxalyl-CoA + formate [RHEA:16545]
  Evidence for the pathway: by sequence model
